Organism: Homo sapiens
Source: CORUM
Purification: anti tag coimmunoprecipitation; cosedimentation through density gradient
Reference: PMID 11152681

Subunits (1):
- PRMT1 (protein arginine methyltransferase 1): Protein arginine N-methyltransferase 1; 4 copies

Complex: PRMT1 complex
PRMT1 (protein-arginine methyltransferase) formes distinct homo-oligomeric complexes, including a dimer and tetramer.
Functions: nucleus; protein methylation; protein hydroxylation
